MNXR94850: Phenylacetyl CoA thioesterase

Reaction: 3 5 Dihydroxyphenylacetic acid (MNXM148638) + CoA (MNXM727276) = 3 5 Dihydroxyphenylacetyl CoA (MNXM148639) + H2O (WATER)
Not balanced or not checked.
Compounds:
- 3 5 Dihydroxyphenylacetic acid (MNXM148638; biggM:35dhpha)
- CoA (MNXM727276; chebi:57287), C21H32N7O16P3S, charge -4, SMILES CC(C)(COP(=O)([O-])OP(=O)([O-])OC[C@H]1O[C@@H](N2C=NC3=C2N=CN=C3N)[C@H](O)[C@@H]1OP(=O)([O-])[O-])[C@@H](O)C(=O)NCCC(=O)NCCS
- 3 5 Dihydroxyphenylacetyl CoA (MNXM148639; biggM:35dhphaccoa)
- H2O (WATER; mnx:WATER), H2O, charge 0, SMILES [H]O[H]

The same reaction in each source database:
- BiGG 35PHACTE (Phenylacetyl CoA thioesterase): Coenzyme A + 3 5 Dihydroxyphenylacetic acid C8H8O4 = H2O H2O + 3 5 Dihydroxyphenylacetyl CoA C29H42N7O19P3S
